A pathway in Mus musculus.

How the pathway is wired (the order is not curated; it follows the arrows of the diagram):
1. Tcap -> Ttn

Also drawn, without a connecting line: Regulatory Proteins; Other Structural (2300003C06Rik (Jsrp1)); Myosin Heavy Chain (Myh1:Myh3:Myh4:Myh8:Myh6:Myh7 complex); Myosin Binding (Mybpc3:Mybpc2:Mybpc1 complex); Casq2; Myom1; Myom2; Smpx

Members (45): Tnnc2, Tnnt2, Casq2, Des, Tnnt1, Myl3, Tnnc1, Ttn, Dmd, Tpm1, Tnni1, Neb, Tnni2, Actg1, Mybpc3, Myh1, Vim, Myh3, Actc1, Tpm2, Actn3, Mybpc2, Myh4, Myl2, Tpm4, Actn2, Mybpc1, Tmod1, Myl4, Myh8, Myom1, Myh6, Myl9, Smpx, Tnnt3, Tnni3, Acta2, Myl1, Myom2, Myh7, Tpm3, Tcap, Acta1, Actn4, Jsrp1

Pathway name: Striated muscle contraction
Mus musculus pathway, WikiPathways WP216
Classified as: regulatory pathway

Diagram labels: Z Disk; M Disk; A Model of Triggering of Striated Muscle; Contraction by Ca++; Myosin Head; (Covered); Actin